Causal activity model. Organism: Homo sapiens.

1. ubiquitin ligase complex scaffold activity, enabled by CUL5 [direct assay: PMID 27910872]
   part of: protein K11-linked ubiquitination (part of proteasome-mediated ubiquitin-dependent protein catabolic process) [PMID 27910872]
   indirectly positively regulates (+) step 4 (RNF7 ubiquitin protein ligase activity) [direct assay: PMID 27910872]

2. ubiquitin conjugating enzyme activity, enabled by UBE2C [direct assay: PMID 27910872]
   part of: protein K11-linked ubiquitination (part of proteasome-mediated ubiquitin-dependent protein catabolic process) [PMID 27910872]
   directly positively regulates (+) step 4 (RNF7 ubiquitin protein ligase activity) [direct assay: PMID 27910872]

3. ubiquitin conjugating enzyme activity, enabled by UBE2S [direct assay: PMID 27910872]
   part of: protein K11-linked ubiquitination (part of proteasome-mediated ubiquitin-dependent protein catabolic process) [PMID 27910872]
   directly positively regulates (+) step 4 (RNF7 ubiquitin protein ligase activity) [direct assay: PMID 27910872]

4. ubiquitin protein ligase activity, enabled by RNF7 [direct assay: PMID 27910872]
   input: BTRC [PMID 27910872]
   part of: protein K11-linked ubiquitination (part of proteasome-mediated ubiquitin-dependent protein catabolic process) [PMID 27910872]
   directly negatively regulates (-) step 5 (BTRC ubiquitin-like ligase-substrate adaptor activity) [direct assay: PMID 27910872]

5. ubiquitin-like ligase-substrate adaptor activity, enabled by BTRC [direct assay: PMID 11158290, PMID 22017875, PMID 22017876]
   part of: SCF-dependent proteasomal ubiquitin-dependent protein catabolic process [PMID 22017875, PMID 22017876, PMID 22017877]

Gene products: BTRC, CUL5, RNF7, UBE2C, UBE2S

Model: BTRC is ubiquitinated and degraded by a Cul5-RING ubiquitin ligase complex (Human).